Regulator: GABA-A (a4-b2-d) receptor
Type: complex
Organism: Homo sapiens
Identifier: SIGNOR-C326
Members: GABRD, GABRB2, GABRA4

Targets:
GABA-A (a4-b2-d) receptor (complex) down-regulates CRHR1 (indirect). PMID 33536967
GABA-A (a4-b2-d) receptor (complex) down-regulates CRHR2 (indirect). PMID 33536967
GABA-A (a4-b2-d) receptor (complex) down-regulates Excitatory_synaptic_transmission (phenotype) (indirect). PMID 18790874
GABA-A (a4-b2-d) receptor (complex) up-regulates the quantity of chloride (small molecule) by relocalization. PMID 18790874